Organism: Homo sapiens

Regulation collected from pathway and interaction resources:
- Binding partners, no direction known: APOA1 [HPRD, SPIKE; PMID 8663389, 16189514]; [this gene product] [HINT, IntAct; PMID 23487775, 23728178, 25659429, 31273197, 19528535]; CFHR2 [HINT, IntAct; PMID 23728178, 31273197, 33961781]; LBP [HPRD, MPPI; PMID 8663389]

Intercellular roles and location: ecm, extracellular, intracellular, secreted

Target: CFHR1
Identifier: Q03591
Protein name: Complement factor H-related protein 1